Triglucosyl-1,2 diisoheptadecanoylglycerol (cpd15710) in ModelSEED biochemistry

formula C55H102O20, charge 0, mass 1082.0

Formed in:
- UDP-glucose + Diglucosyl-1,2 diisoheptadecanoylglycerol <=> UDP + H+ + Triglucosyl-1,2 diisoheptadecanoylglycerol (rxn10247)
Consumed in:
- 0.01816 phosphatidylethanolamine ditetradecanoyl + 0.07327 phosphatidylethanolamine dihexadecanoyl + 0.02483 phosphatidylethanolamine dioctadecanoyl + 0.005699 Phosphatidylglycerol ditetradecanoyl + 0.02308 Phosphatidylglycerol dihexadecanoyl + 0.007846 Phosphatidylglycerol dioctadecanoyl + 0.05369 Diisoheptadecanoylphosphatidylethanolamine + 0.1262 Dianteisoheptadecanoylphosphatidylethanolamine + 0.008684 Diisotetradecanoylphosphatidylethanolamine + 0.1459 Diisopentadecanoylphosphatidylethanolamine + 0.2473 Dianteisopentadecanoylphosphatidylethanolamine + 0.0341 Diisohexadecanoylphosphatidylethanolamine + 0.008709 Triglucosyl-1,2 dipalmitoylglycerol + 0.002095 Triglucosyl-1,2 dimyristoylglycerol + 0.003029 Triglucosyl-1,2 distearoylglycerol + 0.006468 Triglucosyl-1,2 diisoheptadecanoylglycerol + 0.0152 Triglucosyl-1,2 dianteisoheptadecanoylglycerol + 0.001002 Triglucosyl-1,2 diisotetradecanoylglycerol + 0.0171 Triglucosyl-1,2 diisopentadecanoylglycerol + 0.02897 Triglucosyl-1,2 dianteisopentadecanoylglycerol + 0.004053 Triglucosyl-1,2 diisohexadecanoylglycerol + 0.01694 Diisoheptadecanoylphosphatidylglycerol + 0.03982 Dianteisoheptadecanoylphosphatidylglycerol + 0.002726 Diisotetradecanoylphosphatidylglycerol + 0.04589 Diisopentadecanoylphosphatidylglycerol + 0.07776 Dianteisopentadecanoylphosphatidylglycerol + 0.01074 Diisohexadecanoylphosphatidylglycerol + 0.01447 Diglucosyl-1,2 dipalmitoylglycerol + 0.003517 Diglucosyl-1,2 dimyristoylglycerol + 0.004989 Diglucosyl-1,2 distearoylglycerol + 0.0107 Diglucosyl-1,2 diisoheptadecanoylglycerol + 0.02515 Diglucosyl-1,2 dianteisoheptadecanoylglycerol + 0.001682 Diglucosyl-1,2 diisotetradecanoylglycerol + 0.02855 Diglucosyl-1,2 diisopentadecanoylglycerol + 0.04838 Diglucosyl-1,2 dianteisopentadecanoylglycerol + 0.006735 Diglucosyl-1,2 diisohexadecanoylglycerol + 0.01119 Monoglucosyl-1,2 dipalmitoylglycerol + 0.00276 Monoglucosyl-1,2 dimyristoylglycerol + 0.003807 Monoglucosyl-1,2 distearoylglycerol + 0.008216 Monoglucosyl-1,2 diisoheptadecanoylglycerol + 0.01931 Monoglucosyl-1,2 dianteisoheptadecanoylglycerol + 0.00132 Monoglucosyl-1,2 diisotetradecanoylglycerol + 0.02224 Monoglucosyl-1,2 diisopentadecanoylglycerol + 0.03768 Monoglucosyl-1,2 dianteisopentadecanoylglycerol + 0.005208 Monoglucosyl-1,2 diisohexadecanoylglycerol + 0.002845 Palmitoyllysylphophatidylglycerol + 0.0006934 Myristoyllysylphophatidylglycerol + 0.0009777 Stearoyllysylphophatidylglycerol + 0.0021 Isoheptadecanoyllysylphophatidylglycerol + 0.004935 Anteisoheptadecanoyllysylphophatidylglycerol + 0.0003316 Isotetradecanoyllysylphophatidylglycerol + 0.005621 Isopentadecanoyllysylphophatidylglycerol + 0.009523 Anteisopentadecanoyllysylphophatidylglycerol + 0.001324 Isohexadecanoyllysylphophatidylglycerol + 0.0005977 Palmitoylcardiolipin (B. subtilis) + 0.0001484 Myristoylcardiolipin (B. subtilis) + 0.0002022 Stearoylcardiolipin (B. subtilis) + 0.0004375 Isoheptadecanoylcardiolipin (B. subtilis) + 0.001028 Anteisoheptadecanoylcardiolipin (B. subtilis) + 0.001192 Isopentadecanoylcardiolipin (B. subtilis) + 0.002019 Anteisopentadecanoylcardiolipin (B. subtilis) + 0.0002781 Isohexadecanoylcardiolipin (B. subtilis) <=> Lipid composition of B. subtilis (rxn10201)
- 0.0115188 Phosphatidylglycerol ditetradecanoyl + 0.0466491 Phosphatidylglycerol dihexadecanoyl + 0.0158583 Phosphatidylglycerol dioctadecanoyl + 0.0176025 Triglucosyl-1,2 dipalmitoylglycerol + 0.00423439 Triglucosyl-1,2 dimyristoylglycerol + 0.00612218 Triglucosyl-1,2 distearoylglycerol + 0.0130731 Triglucosyl-1,2 diisoheptadecanoylglycerol + 0.0307221 Triglucosyl-1,2 dianteisoheptadecanoylglycerol + 0.00202523 Triglucosyl-1,2 diisotetradecanoylglycerol + 0.0345623 Triglucosyl-1,2 diisopentadecanoylglycerol + 0.0585539 Triglucosyl-1,2 dianteisopentadecanoylglycerol + 0.00819188 Triglucosyl-1,2 diisohexadecanoylglycerol + 0.0342389 Diisoheptadecanoylphosphatidylglycerol + 0.0804838 Dianteisoheptadecanoylphosphatidylglycerol + 0.00550976 Diisotetradecanoylphosphatidylglycerol + 0.0927524 Diisopentadecanoylphosphatidylglycerol + 0.157168 Dianteisopentadecanoylphosphatidylglycerol + 0.0217076 Diisohexadecanoylphosphatidylglycerol + 0.0292466 Diglucosyl-1,2 dipalmitoylglycerol + 0.00710852 Diglucosyl-1,2 dimyristoylglycerol + 0.0100837 Diglucosyl-1,2 distearoylglycerol + 0.0216267 Diglucosyl-1,2 diisoheptadecanoylglycerol + 0.0508329 Diglucosyl-1,2 dianteisoheptadecanoylglycerol + 0.00339964 Diglucosyl-1,2 diisotetradecanoylglycerol + 0.057705 Diglucosyl-1,2 diisopentadecanoylglycerol + 0.0977851 Diglucosyl-1,2 dianteisopentadecanoylglycerol + 0.0136127 Diglucosyl-1,2 diisohexadecanoylglycerol + 0.0226171 Monoglucosyl-1,2 dipalmitoylglycerol + 0.00557848 Monoglucosyl-1,2 dimyristoylglycerol + 0.00769467 Monoglucosyl-1,2 distearoylglycerol + 0.0166061 Monoglucosyl-1,2 diisoheptadecanoylglycerol + 0.0390292 Monoglucosyl-1,2 dianteisoheptadecanoylglycerol + 0.00266797 Monoglucosyl-1,2 diisotetradecanoylglycerol + 0.0449513 Monoglucosyl-1,2 diisopentadecanoylglycerol + 0.0761584 Monoglucosyl-1,2 dianteisopentadecanoylglycerol + 0.0105264 Monoglucosyl-1,2 diisohexadecanoylglycerol + 0.00575028 Palmitoyllysylphophatidylglycerol + 0.00140149 Myristoyllysylphophatidylglycerol + 0.00197612 Stearoyllysylphophatidylglycerol + 0.0042445 Isoheptadecanoyllysylphophatidylglycerol + 0.00997457 Anteisoheptadecanoyllysylphophatidylglycerol + 0.000670226 Isotetradecanoyllysylphophatidylglycerol + 0.0113611 Isopentadecanoyllysylphophatidylglycerol + 0.0192478 Anteisopentadecanoyllysylphophatidylglycerol + 0.00267606 Isohexadecanoyllysylphophatidylglycerol + 0.00120806 Palmitoylcardiolipin (B. subtilis) + 0.000299945 Myristoylcardiolipin (B. subtilis) + 0.000408685 Stearoylcardiolipin (B. subtilis) + 0.00088427 Isoheptadecanoylcardiolipin (B. subtilis) + 0.00207778 Anteisoheptadecanoylcardiolipin (B. subtilis) + 0.00240926 Isopentadecanoylcardiolipin (B. subtilis) + 0.00408078 Anteisopentadecanoylcardiolipin (B. subtilis) + 0.000562093 Isohexadecanoylcardiolipin (B. subtilis) <=> Lipid composition of B. subtilis (rxn13568)